Reactions of EC class 1.8.7 outside named pathways (BKMS-react)

1. hydrogen sulfide + 3 oxidized coenzyme F420 + 3 H2O = sulfite + 3 reduced coenzyme F420
   enzyme: assimilatory sulfite reductase (ferredoxin) (EC 1.8.7.1)
   note: natural substrates, generic, protein
   ids: MetaCyc RXN-15618; BRENDA BR51106
2. 2 reduced ferredoxin + thioredoxin disulfide = 2 oxidized ferredoxin + thioredoxin + 2 H+
   enzyme: ferredoxin:thioredoxin reductase (EC 1.8.7.2)
   note: natural substrates, generic, protein
   ids: MetaCyc RXN-9944; BRENDA BR49236
3. Hydrogen selenide + 6 Oxidized ferredoxin + 3 H2O <=> Selenite + 6 Reduced ferredoxin + 8 H+
   enzyme: assimilatory sulfite reductase (ferredoxin) (EC 1.8.7.1)
   note: natural substrates, protein
   ids: KEGG R03600
4. oxidized ferredoxin + thioredoxin z + H+ = reduced ferredoxin + thioredoxin z disulfide
   enzyme: ferredoxin:thioredoxin reductase (EC 1.8.7.2)
   note: natural substrates
   ids: BRENDA BS440368
5. reduced ferredoxin [iron-sulfur] cluster + DsrC-S-S-DsrC + H+ = oxidized ferredoxin [iron-sulfur] cluster + DsrC + DsrC
   enzyme: ferredoxin:CoB-CoM heterodisulfide reductase (EC 1.8.7.3)
   note: natural substrates, generic
   ids: BRENDA BS442534
6. sulfite + 3 FMNH2 = sulfide + 3 FMN + 3 H2O
   enzyme: assimilatory sulfite reductase (ferredoxin) (EC 1.8.7.1)
   note: natural substrates
   ids: BRENDA BS375314